LrpB regulon
Bacillus subtilis 168, DBTBS 4.1

transcriptional regulator (Lrp/AsnC family). Negative regulation of glyA transcription and KinB-dependent sporulation. Alternate gene name: yddP

Regulator gene: transcriptional regulator (Lrp/AsnC family)
Factor type: Lrp/AsnC
Positions: relative to the transcription start

Repressed targets (1):
- glyA, serine hydroxymethyltransferase: SigA promoter, Dartois V, et al. (1997): DB
